# ITGAV-ITGB3-THBS1 complex

Organism: Homo sapiens
Source: CORUM
Cell line: blood cell
Purification: affinity chromatography technology
Reference: PMID 2478219

The alpha(v)beta3 integrin on platelets, endothelial cells, and smooth muscle cells functions as an Arg-Gly-Asp (RGD)-dependent receptor for thrombospondin.

Subunits (3):
- ITGAV (integrin subunit alpha V): Integrin alpha-V
- ITGB3 (integrin subunit beta 3): Integrin beta-3
- THBS1 (thrombospondin 1): Thrombospondin-1

Synonyms: integrin complex
Functions: protein binding
